A compound

[Properties]
* Formula: C6H5NO
* Exact mass: 107.0371
* Mol weight: 107.11

[Reactions]
* 2 2-Aminophenol + Oxygen <=> 2 this compound + 2 H2O (R08762, EC 1.10.3.4)
* 2 this compound + Acceptor <=> 2-Aminophenoxazin-3-one + Reduced acceptor (R08763, EC 1.10.3.4)

The compound described above: 6-Iminocyclohexa-2,4-dienone
KEGG compound C17500
Also called: 1,2-Benzoquinone monoimine

[Cross-references]
* PubChem: 96023846
* NIKKAJI: J795.041A
